iAM_Pf480: Transport, Golgi
Organism: Plasmodium falciparum 3D7
2 reactions.
The model file names no subsystems; reactions are grouped by the subsystem or pathway that their identifiers have in BiGG, VMH, KEGG or MetaCyc, so a group may be only a fragment of its pathway.

1. S-Adenosylhomocysteine transport, Golgi (AHCYStg)
   S-Adenosyl-L-homocysteine [cytosol] <-> S-Adenosyl-L-homocysteine [golgi apparatus]

2. S-Adenosyl-L-methionine transport (Golgi) (AMETtg)
   S-Adenosyl-L-methionine [cytosol] <-> S-Adenosyl-L-methionine [golgi apparatus]